# (GlcNAc)1 (Man)11
KEGG glycan G02737

Properties
* Mass: 2004.8
* Composition: (GlcNAc)1 (Man)11

Cross-references
* CCSD
* GlyTouCan: G68975AR
* JCGGDB: JCGG-STR009707
